MNXR129931: reaction in the MetaNetX namespace

Reaction: SSKQ-N-(2,4-dinitrophenyl)ethylenediamine + 2-Aminobenzoyl-KFR = 2-Aminobenzoyl-KFRSSKQ-N-(2,4-dinitrophenyl)ethylenediamine + H2O
Not balanced or not checked.
Compounds:
- SSKQ-N-(2,4-dinitrophenyl)ethylenediamine (MNXM162280; sabiorkM:25604)
- 2-Aminobenzoyl-KFR (MNXM164110; sabiorkM:25740)
- 2-Aminobenzoyl-KFRSSKQ-N-(2,4-dinitrophenyl)ethylenediamine (MNXM165740; sabiorkM:25771)
- H2O (WATER; mnx:WATER), H2O, charge 0, SMILES [H]O[H]
EC numbers: 3.4.21

The same reaction in each source database:
- SABIO-RK 10666: H2O + 2-Aminobenzoyl-KFRSSKQ-N-(2,4-dinitrophenyl)ethylenediamine = SSKQ-N-(2,4-dinitrophenyl)ethylenediamine + 2-Aminobenzoyl-KFR
